MNXR161963: Phospholipid: diacylglycerol acyltransferase (16:0/20:5(5Z,8Z,11Z,14Z,17Z)/18:2(9Z,12Z))

Reaction: 1,2-Diacyl-sn-glycerol(16:0/20:5(5Z,8Z,11Z,14Z,17Z)) + Phosphatidylethanolamine(14:0/18:2(9Z,12Z)) = Triacylglycerol (16:0/20:5(5Z,8Z,11Z,14Z,17Z)/18:2(9Z,12Z)) + 1-tetradecanoyl-sn-glycero-3-phosphoethanolamine
Not balanced or not checked.
Compounds:
- 1,2-Diacyl-sn-glycerol(16:0/20:5(5Z,8Z,11Z,14Z,17Z)) (MNXM1091517; biggM:12dgr160205n3)
- Phosphatidylethanolamine(14:0/18:2(9Z,12Z)) (MNXM1093839; biggM:pe140182n6)
- Triacylglycerol (16:0/20:5(5Z,8Z,11Z,14Z,17Z)/18:2(9Z,12Z)) (MNXM1094181; biggM:tag160205n3182n6)
- 1-tetradecanoyl-sn-glycero-3-phosphoethanolamine (MNXM1369092; chebi:84299), C19H40NO7P, charge 0, SMILES CCCCCCCCCCCCCC(=O)OC[C@@H](O)COP(=O)([O-])OCC[NH3+]

The same reaction in each source database:
- BiGG PLDAGAT_PALM_EPA_LNA_PE_9_c (Phospholipid: diacylglycerol acyltransferase (16:0/20:5(5Z,8Z,11Z,14Z,17Z)/18:2(9Z,12Z))): 1-Acyl-sn-glycero-3-phosphoethanolamine (n-C14:0) + Triacylglycerol (16:0/20:5(5Z,8Z,11Z,14Z,17Z)/18:2(9Z,12Z)) = 1,2-Diacyl-sn-glycerol(16:0/20:5(5Z,8Z,11Z,14Z,17Z)) + Phosphatidylethanolamine(14:0/18:2(9Z,12Z))
